Pathway figure: Comparison of fluxes between the wild-type case and glycan-producing strain of type EcGM3 as calculated by flux balance analysis
Paper: Improving designer glycan production in Escherichia coli through model-guided metabolic engineering. Joseph A. Wayman, et al. Metab Eng Commun. 2019 Dec;9:e00088. PMC6454127, F3

Caption: Comparison of fluxes between the wild-type case and glycan-producing strain of type EcGM3 as calculated by flux balance analysis. (A) Fluxes through key nodes of metabolism. Top fluxes correspond to the wild-type case, bottom fluxes are for strain EcGM3. Fluxes are normalized by the glucose uptake rate. (B) Total flux into each amino acid, normalized to glucose uptake rate. Inset shows fluxes associated with glutamate and glutamine synthesis along with the pathway to glycan precursor UDP-GlcNAc. The dotted arrow represents a lumped pathway of multiple enzymes leading to the glycan precursor. (C) Total flux into selected cofactors, normalized to glucose uptake rate. Inset shows the primary modes of NADPH production in each strain. Abbreviations: Pentose phosphate pathway, PPP; Extracellular glucose, Glcxt; Glucose-6-phosphate, G6P; Fructose 6-phosphate, F6P; 6-phospho D-glucono-1,5-lactone, 6PGL; Glucose 1-phosphate, G1P; Glycerate 2-phosphate, 2 PG; Phosphoenolpyruvate, PEP; Pyruvate, PYR; Oxaloacetate, OAA; Acetyl-CoA, ACCoA; 2-Oxoglutarate, αKG; Glucosamine 6-phosphate, GAMP6P; UDP-N-acetyl-D-glucosamine, UDP-GlcNAc.
